L-tryptophan biosynthesis in Mycolicibacterium smegmatis (strain ATCC 700084 / mc(2)155) (Mycobacterium smegmatis)

Class: Amino-acid biosynthesis

Sub-pathway: L-tryptophan from chorismate
Step 1 of 5: Anthranilate synthase component 1, gene trpE (MSMEG_3217), UniProt A0QX93, EC 4.1.3.27
  chorismate + L-glutamine = anthranilate + pyruvate + L-glutamate + H(+) [RHEA:21732]
  Cofactors: Mg(2+)
  Regulation: Feedback inhibited by tryptophan.
Step 2 of 5: Anthranilate phosphoribosyltransferase, gene trpD (MSMEG_4258), UniProt A0R048, EC 2.4.2.18
  N-(5-phospho-beta-D-ribosyl)anthranilate + diphosphate = 5-phospho-alpha-D-ribose 1-diphosphate + anthranilate [RHEA:11768]
  Cofactors: Mg(2+)
  Evidence for the pathway: by sequence model
Step 4 of 5: Indole-3-glycerol phosphate synthase, gene trpC (MSMEG_3219), UniProt A0QX95, EC 4.1.1.48
  1-(2-carboxyphenylamino)-1-deoxy-D-ribulose 5-phosphate + H(+) = (1S,2R)-1-C-(indol-3-yl)glycerol 3-phosphate + CO2 + H2O [RHEA:23476]
  Evidence for the pathway: by sequence model
